EC 2.1.1.293: 6-hydroxytryprostatin B O-methyltransferase

Reaction catalysed:
- 6-hydroxytryprostatin B + S-adenosyl-L-methionine = tryprostatin A + S-adenosyl-L-homocysteine + H(+)
Comments:
- Involved in the biosynthetic pathways of several indole alkaloids such as tryprostatins, fumitremorgins and verruculogen.
Class: Transferases (EC 2.-.-.-) > Transferring one-carbon groups (EC 2.1.-.-) > Methyltransferases (EC 2.1.1.-)
Rhea reactions: 6-hydroxytryprostatin B + S-adenosyl-L-methionine = tryprostatin A + S-adenosyl-L-homocysteine + H(+) (RHEA:37903)
Pathways recorded on its proteins:
- Alkaloid biosynthesis (2)
- Mycotoxin biosynthesis (1)

Swiss-Prot proteins (3 in 3 organisms):
- Aspergillus fischeri (strain ATCC 1020 / DSM 3700 / CBS 544.65 / FGSC A1164 / JCM 1740 / NRRL 181 / WB 181) (Neosartorya fischeri): ftmD (A1DA61)
- Aspergillus fumigatus (Neosartorya fumigata): ftmD (B9WZX2)
- Aspergillus fumigatus (strain ATCC MYA-4609 / CBS 101355 / FGSC A1100 / Af293) (Neosartorya fumigata): ftmD (Q4WAW6)
